Glycosides
Mus musculus, Comparative Toxicogenomics Database, MeSH D006027

Glycosides metabolite results in increased expression of protein:
- Il1b, Il6, Tnf (PMID 23756126)

Glycosides results in decreased activity of protein:
- Cat (PMID 26763404)

Glycosides results in increased activity of protein:
- Gpt (PMID 26763404)

Glycosides results in decreased expression of protein:
- Il10 (PMID 26763404)

Glycosides results in decreased expression of mRNA:
- Tgfb1 (PMID 26763404)

Glycosides results in increased expression of protein:
- Tnf (PMID 26763404)

Interactions in context:
- bifendate inhibits the reaction [Glycosides results in decreased activity of CAT protein] (PMID 26763404)
- geniposide inhibits the reaction [Glycosides results in decreased activity of CAT protein] (PMID 26763404)
- bifendate inhibits the reaction [Glycosides results in increased activity of GPT protein] (PMID 26763404)
- geniposide inhibits the reaction [Glycosides results in increased activity of GPT protein] (PMID 26763404)
- bifendate inhibits the reaction [Glycosides results in decreased expression of IL10 protein] (PMID 26763404)
- geniposide inhibits the reaction [Glycosides results in decreased expression of IL10 protein] (PMID 26763404)
- Dexamethasone inhibits the reaction [Glycosides metabolite results in increased expression of IL1B protein] (PMID 23756126)
- Dexamethasone inhibits the reaction [Glycosides metabolite results in increased expression of IL6 protein] (PMID 23756126)
- Dexamethasone inhibits the reaction [Glycosides metabolite results in increased expression of NOS2 protein] (PMID 23756126)
- bifendate inhibits the reaction [Glycosides results in decreased expression of TGFB1 mRNA] (PMID 26763404)
- geniposide inhibits the reaction [Glycosides results in decreased expression of TGFB1 mRNA] (PMID 26763404)
- bifendate inhibits the reaction [Glycosides results in increased expression of TNF protein] (PMID 26763404)
- Dexamethasone inhibits the reaction [Glycosides metabolite results in increased expression of TNF protein] (PMID 23756126)
- geniposide inhibits the reaction [Glycosides results in increased expression of TNF protein] (PMID 26763404)

Effects on cell and tissue processes:
- bifendate inhibits the reaction [Glycosides results in decreased glutathione biosynthetic process], in Liver (PMID 26763404)
- geniposide inhibits the reaction [Glycosides results in decreased glutathione biosynthetic process], in Liver (PMID 26763404)
- Glycosides results in decreased glutathione biosynthetic process, in Liver (PMID 26763404)
- bifendate inhibits the reaction [Glycosides results in decreased glutathione peroxidase activity], in Liver (PMID 26763404)
- geniposide inhibits the reaction [Glycosides results in decreased glutathione peroxidase activity], in Liver (PMID 26763404)
- Glycosides results in decreased glutathione peroxidase activity, in Liver (PMID 26763404)
- bifendate inhibits the reaction [Glycosides results in decreased glutathione transferase activity], in Liver (PMID 26763404)
- geniposide inhibits the reaction [Glycosides results in decreased glutathione transferase activity], in Liver (PMID 26763404)
- Glycosides results in decreased glutathione transferase activity, in Liver (PMID 26763404)
- bifendate inhibits the reaction [Glycosides results in increased lipid catabolic process], in Liver (PMID 26763404)
- geniposide inhibits the reaction [Glycosides results in increased lipid catabolic process], in Liver (PMID 26763404)
- Glycosides results in increased lipid catabolic process, in Liver (PMID 26763404)
- bifendate inhibits the reaction [Glycosides results in decreased superoxide dismutase activity], in Liver (PMID 26763404)
- geniposide inhibits the reaction [Glycosides results in decreased superoxide dismutase activity], in Liver (PMID 26763404)
- Glycosides results in decreased superoxide dismutase activity, in Liver (PMID 26763404)
